# MetR regulon

Organism: Erwinia carotovora subsp. atroseptica SCRI1043
Source: RegPrecise 3
Regulator type: Transcription factor
Regulation mode: repressor (activator)
Size: 9 genes in 8 operons
Method: comparative genomics reconstruction; positions are relative to the first gene's start codon

Regulated operons:
Operon metF
  Sites: ATGAACTTTTTTCAT at -156 (score 4.8); GTGAGTAATCATCAC at -136 (score 3.8); ATGAGCTTTTTTCAC at 0 (score 4.6)
  metF (ECA4244): 5,10-methylenetetrahydrofolate reductase (EC 1.5.1.20)
Operon luxS
  Site: ATGCGCGTCTTTCAG at -92 (score 4)
  luxS (ECA3362): S-ribosylhomocysteine lyase (EC 4.4.1.21) / Autoinducer-2 production protein LuxS
Operon PF08908-metE2-2
  Sites: ATGAATATAATTCAT at -181 (score 4.4); ATGAAATTAACTCTC at -161 (score 3.7)
  PF08908 (ECA3125): Protein of unknown function DUF1852
  metE2-2 (ECA3126): Methionine synthase II, vitamin-B12 independent (EC 2.1.1.14)
Operon metR
  Sites: CTGCGCTTTTTTCAG at -173 (score 3.8); GTGAAGGACTCTCAT at -13 (score 4.7)
  metR (ECA0180): Homocysteine-responsive transcriptional regulator of methionine metabolism, LysR family
Operon metH
  Site: CTGAAAAAGTCTCAT at -98 (score 4.7)
  metH (ECA3987): 5-methyltetrahydrofolate--homocysteine methyltransferase (EC 2.1.1.13)
Operon metA
  Site: GTGAAACATTTTCAC at -112 (score 4.9)
  metA (ECA3992): Homoserine O-succinyltransferase (EC 2.3.1.46)
Operon metE
  Site: ATGAGAGTCCTTCAC at -106 (score 4.7)
  metE (ECA0181): 5-methyltetrahydropteroyltriglutamate--homocysteine methyltransferase (EC 2.1.1.14)
Operon metE2
  Sites: ATGAATTTTATTCAC at -202 (score 4.4); GTGAAAATTCTTCCA at -182 (score 3.9); GGGCAAATATTTCAT at -82 (score 3.9)
  metE2 (ECA1113): Methionine synthase II, vitamin-B12 independent (EC 2.1.1.14)

Biological process: Methionine biosynthesis
Effector: Homocysteine
Regulator family: LysR
Regulator locus tag: ECA0180
Regulog: MetR - Enterobacteriales
